Curated chemical-gene interactions, Comparative Toxicogenomics Database
Organism: Rattus norvegicus

The compound results in decreased expression of protein:
- Il1b (PMID 37924576)

The compound results in decreased activity of protein:
- Nlrp3 (PMID 37924576)

The compound results in increased expression of protein:
- Tjp1 (PMID 37924576)

Compound: Yueju-Wan (MeSH C531537)
